MAP3K10 (Homo sapiens): relations recorded in NCI Pathway Interaction Database
Pathway Commons derived these pairs by rule from the database's reactions. Any PMIDs belong to those reactions, and may not test the pair.

MAP3K10 controls phosphorylation of MAP2K3 [PMID 8663074, 8974401, 9639556, 9712898, 9786855, 11704645 and 3 more]; MAP2K6 [PMID 8663074, 8974401, 9362518, 9564042, 9639556, 9774977 and 13 more].